MNXR170133: reaction in the MetaNetX namespace

Reaction: allocholate (MNXM1371682) + lithocholoyl-CoA (MNXM729839) = lithocholate (MNXM741060) + allocholoyl-CoA (MNXM745329)
Mass and charge balanced.
Compounds:
- allocholate (MNXM1371682; chebi:137661), C24H39O5, charge -1, SMILES C[C@H](CCC(=O)[O-])[C@H]1CC[C@H]2[C@@H]3[C@H](O)C[C@H]4C[C@H](O)CC[C@]4(C)[C@H]3C[C@H](O)[C@]12C
- lithocholoyl-CoA (MNXM729839; chebi:87438), C45H70N7O18P3S, charge -4, SMILES C[C@H](CCC(=O)SCCNC(=O)CCNC(=O)[C@H](O)C(C)(C)COP(=O)([O-])OP(=O)([O-])OC[C@H]1O[C@@H](N2C=NC3=C2N=CN=C3N)[C@H](O)[C@@H]1OP(=O)([O-])[O-])[C@H]1CC[C@H]2[C@@H]3CC[C@@H]4C[C@H](O)CC[C@]4(C)[C@H]3CC[C@]12C
- lithocholate (MNXM741060; chebi:29744), C24H39O3, charge -1, SMILES C[C@H](CCC(=O)[O-])[C@H]1CC[C@H]2[C@@H]3CC[C@@H]4C[C@H](O)CC[C@]4(C)[C@H]3CC[C@]12C
- allocholoyl-CoA (MNXM745329; chebi:137663), C45H70N7O20P3S, charge -4, SMILES C[C@H](CCC(=O)SCCNC(=O)CCNC(=O)[C@H](O)C(C)(C)COP(=O)([O-])OP(=O)([O-])OC[C@H]1O[C@@H](N2C=NC3=C2N=CN=C3N)[C@H](O)[C@@H]1OP(=O)([O-])[O-])[C@H]1CC[C@H]2[C@@H]3[C@H](O)C[C@H]4C[C@H](O)CC[C@]4(C)[C@H]3C[C@H](O)[C@]12C

The same reaction in each source database:
- Rhea 53764: allocholate + lithocholoyl-CoA = allocholoyl-CoA + lithocholate
